Pharmacological targets of ibuprofen
SCISSOR—Spinal Cord Injury Study on Small molecule-derived Rho inhibition: a clinical study protocol. Marcel A Kopp, et al. BMJ Open. 2016;6(7):e010651. PMC4964175, Figure 1

Pharmacological targets of ibuprofen. Intracellular signalling cascades converge at the GTPase RhoA, which is activated after SCI by myelin and scar-associated proteins (for review, see refs. 5, 7 and 29). Downstream to Rho, the activated ROCK inhibits axonal regrowth, promotes neurodegeneration, contributes to the development of neuropathic pain and tissue loss and impedes neurorestoration and functional recovery (reviewed by Watzlawick et al). This pathway can be blocked by the ROCK inhibitors Y-27632 and fasudil or the specific Rho inhibitors P21CIP1/WAF1, C3 transferase, and by the R(−) and S(−) enantiomers of ibuprofen, as the most convincing Rho inhibitor among individual drugs from the group of NSAIDs. Ibuprofen-mediated Rho inhibition depends on the upregulation of PPARγ. Treatment with PPARγ agonists was demonstrated to have anti-inflammatory effects and to protect tissue and thereby motor function in other CNS injury conditions (reviewed by McTigue). It is not yet clear whether the inhibition of NF-κB as a further target of R(−)/S(+) ibuprofen is independent of PPARγ. Notably, PPARγ inhibits gene expression by antagonising the activities of the proinflammatory transcription factors NF-κB. Another pathway, mainly operated by the S enantiomer of ibuprofen, is the inhibition of COX 1/2 and consequently of the prostaglandin E2 production, which activates NF-κB or counterregulates it at very high concentrations. COX 1/2 and NF-κB are associated with inflammation-induced neuropathic pain, neurodegeneration, sickness behaviour and the systemic inflammatory response syndrome. Systemic inflammation contributes to neurogenic heterotopic ossificastions. Taken together, Rho-blocking NSAIDs have the potential to decrease the systemic and acute CNS inflammatory response by targeting at least two separate pathways, PPARγ and COX 1/2. The suspected side effect of neuroprotective anti-inflammatory therapy, that is, that it further limits the regeneration capacity of spared axons, is suggested to be abrogated by Rho inhibition. CNS, central nervous system; COX, cyclooxygenase; GDP, guanosine diphosphate; GTP, guanosine triphosphate; NSAIDs, non-steroid anti-inflammatory drugs; PPARγ, peroxisome proliferator-activated receptor γ; NF-κB, nuclear factor κB; RGMa, repulsive guidance molecule A; ROCK, Rho-associated coiled kinase; SCI, spinal cord injury.

Text mining of the figure suggests these Homo sapiens genes: RHOA, MAG, C3, RGMA
